Caption: Engineered biodegradation pathway for paraoxon. Organophosphate hydrolase (Opd) from Flavobacterium sp. initially hydrolyzes the pesticide into two primary intermediates, DEP and PNP. DEP is further converted to orthophosphate by a phosphodiesterase (Pde) from D. acidovorans and an alkaline phosphatase (PhoA) from P. aeruginosa. PNP is converted to β-ketoadipate by five enzymes (encoded by pnpA to pnpE) from Pseudomonas sp. strain ENV2030. β-Ketoadipate enters the tricarboxylic acid cycle as succinyl-CoA and acetyl-CoA after conversion by P. putida's native β-ketoadipate:succinyl-CoA transferase (TR) and β-ketoadipyl-CoA thiolase (TH). LD50, 50% lethal dose.
Paper: Mineralization of Paraoxon and Its Use as a Sole C and P Source by a Rationally Designed Catabolic Pathway in Pseudomonas putida. Matthew de la Peña Mattozzi, et al. Appl Environ Microbiol. 2006 Oct;72(10):6699-6706. PMC1610300, FIG. 1
Pathway figure: Engineered biodegradation pathway for paraoxon
